Drug group: Topotecan
KEGG drug group DG00725

Class
Antineoplastic
DG01529  Topoisomerase inhibitor
DG01526  Topoisomerase I inhibitor
Transporter substrate
DG01665  ABCB1 substrate
DG02920  ABCC4 substrate
DG01913  ABCG2 substrate

Members
D08618  Topotecan (BAN)
D02168  Topotecan hydrochloride (USAN); Nogitecan hydrochloride (JAN)  <JP/US>

Comment
ATC code: L01CE01
